# hsa-miR-134-3p

Organism: Mus musculus
Source: miRTarBase
Content: experimentally tested microRNA to target interactions; genes are those of the organism named

Weak evidence from HITS-CLIP聽, PMID 24038734 (2):
Slc35e2, Tnfrsf10b
